# Dnr regulon

Organism: Shewanella amazonensis SB2B
Source: RegPrecise 3
Regulator type: Transcription factor
Regulation mode: activator
Size: 5 genes in 1 operons
Method: comparative genomics reconstruction; positions are relative to the first gene's start codon

Regulated operons:
- nirK-Sden_3481-sco-cox-Dnr. Site: AGTTGACTTCCATCAATT at -133 (score 5.3). Genes: nirK (Sama_2681): Copper-containing nitrite reductase (EC 1.7.2.1); Sden_3481 (Sama_2682): hypothetical protein; sco (Sama_2683): Putative copper metallochaperone, Sco1/SenC/PrrC family; cox (Sama_2684): Copper metallochaperone, bacterial analog of Cox17 protein; Dnr (Sama_2685): Nitric oxide -responding transcriptional regulator Dnr (Crp/Fnr family).

Biological process: Denitrification
Effector: Nitric oxide
Regulator family: CRP
Regulator locus tag: Sama_2685
Regulog: Dnr - Shewanellaceae
